Reaction: acetoacetyl-CoA + acetoacetate = acetyl-CoA + 3,5-dioxohexanoate
Mass and charge balanced.

The same reaction in each source database:
- MetaCyc: 3,5-dioxohexanoate + acetyl-CoA => acetoacetate + acetoacetyl-CoA
- Rhea: 3,5-dioxohexanoate + acetyl-CoA = acetoacetyl-CoA + acetoacetate

Names: 3,5-dioxohexanoate:acetyl-CoA acetone transferase
EC numbers: 2.3.1.319 (3,5-dioxohexanoate:acetyl-CoA acetone transferase); 2.3.1.M84
Source identifiers: MetaCyc RXN-20776, Rhea 79655
MetaNetX MNXR165078
